deacetylcephalosporin C biosynthesis

Source: MetaCyc pathway diagram

Identifier: PWY-5631

Processes:
1. isopenicillin N <=> penicillin N
   catalysed by: CefD (needs or is activated by 2-mercaptoethanol, L-dithiothreitol, N-acetyl-L-cysteine) (inhibited by D-cycloserine, N-ethylmaleimide, iodoacetamide, phenylglyoxal, FAD, p-chloromercuribenzoate, iproniazid, hydroxylamine, isoniazid); CefD (needs or is activated by PLP) (inhibited by Fe2+, iodide, ammonium sulfate, Hg2+, Cu2+, iodoacetamide, p-chloromercuribenzoate, N-ethylmaleimide, bromide, Zn2+)
2. O2 + penicillin N + 2-oxoglutarate => H2O + CO2 + deacetoxycephalosporin C + succinate
   catalysed by: CefE (needs or is activated by L-ascorbate, Fe2+, 2-oxoglutarate, O2, L-dithiothreitol) (inhibited by p-hydroxymercuribenzoate, penicillin G, EDTA, penicillin V, 5,5'-dithio-bis-2-nitrobenzoate, 3-exomethylenecephalosporin-C, o-phenanthroline, N-ethylmaleimide); deacetoxycephalosporin C synthase / deacetoxycephalosporin C hydroxylase (needs or is activated by Fe2+, 2-oxoglutarate, O2, L-dithiothreitol, ATP, L-ascorbate) (inhibited by Co2+, Zn2+, o-phenanthroline, p-hydroxymercuribenzoate, N-ethylmaleimide, Mn2+, EDTA, 4,7-diphenyl-1,10-phenanthroline, 5,5'-dithio-bis-2-nitrobenzoate)
3. 2-oxoglutarate + O2 + deacetoxycephalosporin C => succinate + deacetylcephalosporin-C + CO2
   catalysed by: CefF (needs or is activated by glutathione, L-dithiothreitol, Fe2+, 2-oxoglutarate, O2, ATP) (inhibited by iodoacetate, penicillin N, o-phenanthroline, EDTA, N-ethylmaleimide, Co2+, Zn2+, Mn2+, 5,5'-dithio-bis-2-nitrobenzoate, p-hydroxymercuribenzoate, Ni2+); deacetoxycephalosporin C synthase / deacetoxycephalosporin C hydroxylase (needs or is activated by L-dithiothreitol, Fe2+, 2-oxoglutarate, O2, L-ascorbate, ATP) (inhibited by Zn2+, p-hydroxymercuribenzoate, Co2+, EDTA, o-phenanthroline, Mn2+, Cu2+, 5,5'-dithio-bis-2-nitrobenzoate)
